[Pyruvate dehydrogenase (acetyl-transferring)] phosphate (cpd11840) in ModelSEED biochemistry

formula C4H5N2O6PR2, charge -2, mass 211.0; SMILES *NC(=O)[C@H](COP(=O)([O-])[O-])NC(*)=O

KEGG C01293

Formed in:
- ATP + [Pyruvate dehydrogenase (acetyl-transferring)] <=> ADP + H+ + [Pyruvate dehydrogenase (acetyl-transferring)] phosphate (rxn06383, EC 2.7.11.2)
Consumed in:
- H2O + [Pyruvate dehydrogenase (acetyl-transferring)] phosphate <=> Phosphate + [Pyruvate dehydrogenase (acetyl-transferring)] (rxn06384, EC 3.1.3.43)